# Hydrogen peroxide
Organism: Homo sapiens
Source: UniProt keyword, keyword

Members (8):
1. CAT, DUOX1, DUOX2, EPX, LPO, MPO, PXDN, TPO